Reaction: Na+ <-> Na+ (SABIO-RK)

Acidaminococcus fermentans: glutaconyl-CoA decarboxylase (EC 7.2.4.5), gcdA (Q06700), gcdB (Q9ZAA6), gcdC (Q9ZAA7), gcdD (Q9ZAA8). Source: A biotin-dependent sodium pump: glutaconyl-CoA decarboxylase from Acidaminococcus fermentans (PMID 6293874).
  Na+ => Na+; inhibited by Monensin
Helianthus annuus: enzyme. Source: Sodium transport and HKT transporters: the rice model (PMID 12795699).
  Na+ => Na+; tissue root; pH 6; Km(Na+) 2.5e-05 M
Hordeum vulgare: enzyme, HKT1 (Q4VWZ3). Source: Sodium transport and HKT transporters: the rice model (PMID 12795699).
  Na+ => Na+; tissue root; pH 6; Km(Na+) 4e-05 M
Oryza sativa: enzyme. Source: Sodium transport and HKT transporters: the rice model (PMID 12795699).
  Na+ => Na+; tissue root; inhibited by K+; rate law Competitive inhibition; pH 6; Ki(K+) 1.5e-05 to 3e-05 M
Oryza sativa: enzyme, HAK1 (Q6VVA6). Source: Inventory and functional characterization of the HAK potassium transporters of rice (PMID 12376644).
  Na+ => Na+; rate law Michaelis-Menten; recombinant; 28 °C; Km(Na+) 0.006 ± 0.0005 M
Oryza sativa: enzyme, HKT1 (Q7XPF8). Source: Sodium transport and HKT transporters: the rice model (PMID 12795699).
  Na+ => Na+; tissue root; inhibited by K+; rate law Competitive inhibition; recombinant; pH 6; Ki(K+) 0.004 M
Oryza sativa:
  Na+ => Na+; pH 6; Km(Na+) 6e-05 M
  Na+ => Na+; rate law Inhibition; pH 6; concentration(Ca2+) 0.0025 M, Km(Na+) 6e-05 M
  Na+ => Na+; pH 6; Km(Na+) 3e-05 M
  Na+ => Na+; recombinant; pH 6; Vmax 2.5e-07 mol s^-1 g^-1, Km(Na+) 2e-05 M
  Na+ => Na+; recombinant; pH 6; Km(Na+) 0.011 M, Vmax 5.5e-07 mol s^-1 g^-1
  Na+ => Na+; rate law Competitive inhibition; recombinant; pH 6; Ki(Rb+) 0.01 M
  Na+ => Na+; rate law Competitive inhibition; recombinant; pH 6; Ki(K+) 7e-05 M
Triticum durum:
  Na+ => Na+; pH 6; Km(Na+) 1.5e-05 M
Vibrio alginolyticus: enzyme, ktrA (O87952), ktrB (O87953). Source: All four putative selectivity filter glycine residues in KtrB are essential for high affinity and selective K+ uptake by the KtrAB system from Vibrio alginolyticus (PMID 16210320).
  Na+ => Na+
Vibrio alginolyticus: enzyme, ktrB (O87953). Source: All four putative selectivity filter glycine residues in KtrB are essential for high affinity and selective K+ uptake by the KtrAB system from Vibrio alginolyticus (PMID 16210320).
  Na+ => Na+